Possible Homo sapiens genes, matched automatically to the figure's text: STAT3, EIF2A, MTOR

Caption: Overview of molecular mechanisms underlying cisplatin-induced muscle atrophy. Cisplatin induces mitochondrial dysfunction, endoplasmic reticulum stress, and inflammatory responses, which activate the ubiquitin–proteasome system and autophagy, thereby enhancing protein degradation. At the same time, cisplatin suppresses the Akt/mTOR signaling pathway, leading to reduced protein synthesis. The imbalance between protein degradation and synthesis ultimately results in muscle atrophy. In the figure, “↑” denotes upregulation or activation, “↓” indicates downregulation or suppression, and “⊥” represents inhibitory regulation. ROS, reactive oxygen species; ER, endoplasmic reticulum; UPS, ubiquitin–proteasome system; LC3-II, microtubule-associated protein 1 light chain 3-II; mTOR, mechanistic target of rapamycin; Akt, protein kinase B; NF-κB, nuclear factor kappa B; STAT3, signal transducer and activator of transcription 3; FoxO, forkhead box O; TNF-α, tumor necrosis factor alpha; IL-6, interleukin-6; IFN-γ, interferon gamma
Paper: Cisplatin-Induced Skeletal Muscle Atrophy: Biomolecular Mechanisms and the Protective Role of Exercise-Induced Myokines. Miaomiao Xu, et al. Biomolecules. 2025 Nov;15(11). PMC12650690, F2
Pathway figure: Molecular mechanisms underlying cisplatin-induced muscle atrophy
